Eftimie2017/1 - interaction of Th and macrophage (BioModels BIOMD0000000770)

Organism: Homo sapiens
Publication: PMID 28219660
Annotated as: EFO:0000756, GO:0002418

The paper describes a model of interaction of Th cells and macrophage in melanoma. Created by COPASI 4.25 (Build 207)
This model is described in the article: Modelling and investigation of the CD4 T cells – Macrophages paradox in melanoma immunotherapies Raluca Eftimie, Haneen Hamam Journal of Theoretical Biology 420 (2017) 82–104
Abstract: It is generally accepted that tumour cells can be eliminated by M1 anti-tumour macrophages and CD8+ T cells. However, experimental results over the past 10–15 years have shown that B16 mouse melanoma cells can be eliminated by the CD4+ T cells alone (either Th1 or Th2 sub-types), in the absence of CD8+ T cells. In some studies, elimination of B16 melanoma was associated with a Th1 immune response (i.e., elimination occurred in the presence of cytokines produced by Th1 cells), while in other studies melanoma elimination was associated with a Th2 immune response (i.e., elimination occurred in the presence of cytokines produced by Th2 cells). Moreover, macrophages have been shown to be present inside the tumours, during both Th1 and Th2 immune responses. To investigate the possible biological mechanisms behind these apparently contradictory results, we develop a class of mathematical models for the dynamics of Th1 and Th2 cells, and M1 and M2 macrophages in the presence/absence of tumour cells. Using this mathematical model, we show that depending on the re- polarisation rates between M1 and M2 macrophages, we obtain tumour elimination in the presence of a type-I immune response (i.e., more Th1 and M1 cells, compared to the Th2 and M2 cells), or in the presence of a type- II immune response (i.e., more Th2 and M2 cells). Moreover, tumour elimination is also possible in the presence of a mixed type-I/type-II immune response. Tumour growth always occurs in the presence of a type-II immune response, as observed experimentally. Finally, tumour dormancy is the result of a delicate balance between the pro-tumour effects of M2 cells and the anti-tumour effects of M1 and Th1 cells.

Compartments: tme (size 1) NCIT:C94498

Species
- H1: initial 0; CL:0000545. Th1
- H2: initial 0; CL:0000546. Th2
- M1: initial 100; NCIT:C156004. M1 macrophage
- M2: initial 0; NCIT:C123783. M2 macrophage

Reactions
1. H1+M1: (nothing) => H1
   modifier: M1 (raises the rate)
   rate = tme * mod(ah1, M1)
   GO:0042098
2. H1 growth: (nothing) => H1
   modifiers: M1 (raises the rate), H2 (lowers the rate)
   rate = tme * growth(ph1, H1, M1, H2, m1)
   GO:0042098
3. H1 death: H1 => (nothing)
   rate = tme * eh1 * H1
   GO:0008219
4. H2+M2: (nothing) => H2
   modifier: M2 (raises the rate)
   rate = tme * mod(ah2, M2)
   GO:0042098
5. H2 growth: (nothing) => H2
   modifiers: M2 (raises the rate), H1 (lowers the rate)
   rate = tme * growth(ph2, H2, M2, H1, m1)
   GO:0042098
6. H2 death: H2 => (nothing)
   rate = tme * eh2 * H2
   GO:0008219
7. M1+H1: (nothing) => M1
   modifier: H1 (raises the rate)
   rate = tme * mod(am1, H1)
   GO:0061517
8. M1 growth: (nothing) => M1
   modifier: M2 (lowers the rate)
   rate = tme * m1g(pm1, M1, M2, m2)
   GO:0061517
9. M1 death: M1 => (nothing)
   rate = tme * em1 * M1
   GO:0008219
10. M1-M2 transition: M1 => M2
   rate = tme * rm2 * M1
11. M2-M1 transition: M2 => M1
   rate = tme * rm1 * M2
12. M2+H2: (nothing) => M2
   modifier: H2 (raises the rate)
   rate = tme * mod(am2, H2)
   GO:0061517
13. M2 growth: (nothing) => M2
   modifiers: H2 (raises the rate), M1 (lowers the rate)
   rate = tme * growth(pm2, M2, H2, M1, m2)
   GO:0061517
14. M2 death: M2 => (nothing)
   rate = tme * em2 * M2
   GO:0008219

Functions
- mod(k, mod) = k * mod
- m1g(pm1, M1, M2, m2) = pm1 * M1 * (1 - (M1 + M2) / m2)
- growth(p, product, mod, other, m) = p * product * mod * (1 - (product + other) / m)

Parameters
ah1 = 0.008 1/d; ah2 = 0.001 1/d; am1 = 0.001 1/d; am2 = 0.001 1/d; m1 = 1e+08 1; m2 = 1e+09 1; ph1 = 0.09 1/d; ph2 = 0.09 1/d; pm1 = 0.02 1/d; pm2 = 0.02 1/d; rm1 = 0.09 1/d; rm2 = 0.05 1/d
eh1 = 0.03 1/d; eh2 = 0.03 1/d; em1 = 0.02 1/d; em2 = 0.02 1/d